MNXR180873: phospholipase A2 (18:0/18:4(5Z,9Z,12Z,15Z))

Reaction: Coniferonic acid (18:4(5Z,9Z,12Z,15Z)) + L-2-Lysophosphatidylethanolamine = Phosphatidylethanolamine (18:0/18:4(5Z,9Z,12Z,15Z)) + H2O
Not balanced or not checked.
Compounds:
- Coniferonic acid (18:4(5Z,9Z,12Z,15Z)) (MNXM145806; biggM:ca)
- L-2-Lysophosphatidylethanolamine (MNXM728376; seedM:cpd12547), C6H13NO7P*, charge 0, SMILES [*]C(=O)OC[C@@H](O)COP(=O)([O-])OCC[NH3+]
- Phosphatidylethanolamine (18:0/18:4(5Z,9Z,12Z,15Z)) (MNXM146214; biggM:pe1801845Z9Z12Z15Z)
- H2O (WATER; mnx:WATER), H2O, charge 0, SMILES [H]O[H]

The same reaction in each source database:
- ModelSEED rxn35186 (phospholipase A2 (18:0/18:4(5Z,9Z,12Z,15Z)); R_PLPSA21801845Z9Z12Z15Z): H2O + phosphatidylethanolamine (18:0/18:4(5Z,9Z,12Z,15Z)) = L-2-Lysophosphatidylethanolamine + coniferonic acid (18:4(5Z,9Z,12Z,15Z))
